Anln (MGI:MGI:1920174)
GO-CAM causal activity model. Organism: Mus musculus.

Annotated activities:
- Anln has actin binding [sequence orthology: GO_REF:0000008]
- Anln acts causally upstream of or within hematopoietic progenitor cell differentiation [genetic interaction: PMID 24029230]
- Anln acts causally upstream of or within mitotic cytokinesis [sequence orthology: GO_REF:0000008]
Other statements:
- Anln (located in actin cytoskeleton) [sequence orthology: GO_REF:0000008]
- Anln (located in actomyosin contractile ring) [sequence orthology: GO_REF:0000008]